Organism: Rattus norvegicus
Source: miRTarBase
Content: experimentally tested microRNA to target interactions; genes are those of the organism named

Repressed targets with strong evidence (1):
- Smurf1 (SMAD specific E3 ubiquitin protein ligase 1): Luciferase reporter assay, Western blotting, qRT-PCR, Immunoprecipitaion (IP) (site CGA GGGT--TTGCG----TGGCCTC); PMID 35126820

microRNA: rno-miR-154-5p
